MNXR176232: RXN-11958.c

Reaction: 4alpha-carboxy-5alpha-cholesta-7,24-dien-3beta-ol + FERROCYTOCHROME-B5 + NAD(+) + H2O = 4alpha-formyl-5alpha-cholest-7,24-dien-3beta-ol + NADH + FERRICYTOCHROME-B5 + O2
Not balanced or not checked.
Compounds:
- 4alpha-carboxy-5alpha-cholesta-7,24-dien-3beta-ol (MNXM10247; metacycM:CPD-12928), C28H43O3, charge -1, SMILES CC(C)=CCC[C@@H](C)[C@H]1CC[C@H]2C3=CC[C@H]4[C@H](C(=O)[O-])[C@@H](O)CC[C@]4(C)[C@H]3CC[C@]12C
- FERROCYTOCHROME-B5 (MNXM726613; seedM:cpd27031), C34H30FeN4O4*, charge -2, SMILES [*][Fe-2]123N4C5=CC6=C(C=C)C(C)=C(C=C7C(C)=C(CCC(=O)[O-])C(=[N+]71)[CH+]C1=C(CCC(=O)[O-])C(C)=C(C=C4C(C=C)=C5C)N12)N63
- NAD(+) (MNXM8; chebi:57540), C21H26N7O14P2, charge -1, SMILES NC(=O)C1=CC=C[N+]([C@@H]2O[C@H](COP(=O)([O-])OP(=O)([O-])OC[C@H]3O[C@@H](N4C=NC5=C4N=CN=C5N)[C@H](O)[C@@H]3O)[C@@H](O)[C@H]2O)=C1
- H2O (WATER; mnx:WATER), H2O, charge 0, SMILES [H]O[H]
- 4alpha-formyl-5alpha-cholest-7,24-dien-3beta-ol (MNXM10254; metacycM:CPD-23714), C28H44O2, charge 0, SMILES CC(C)=CCC[C@@H](C)[C@H]1CC[C@H]2C3=CC[C@H]4[C@H](C=O)[C@@H](O)CC[C@]4(C)[C@H]3CC[C@]12C
- NADH (MNXM10; chebi:57945), C21H27N7O14P2, charge -2, SMILES NC(=O)C1=CN([C@@H]2O[C@H](COP(=O)([O-])OP(=O)([O-])OC[C@H]3O[C@@H](N4C=NC5=C4N=CN=C5N)[C@H](O)[C@@H]3O)[C@@H](O)[C@H]2O)C=CC1
- FERRICYTOCHROME-B5 (MNXM726595; seedM:cpd27029), C34H30FeN4O4*, charge -1, SMILES [*][Fe-]123N4C5=CC6=C(C=C)C(C)=C(C=C7C(C)=C(CCC(=O)[O-])C(=[N+]71)[CH+]C1=C(CCC(=O)[O-])C(C)=C(C=C4C(C=C)=C5C)N12)N63
- O2 (MNXM735438; chebi:15379), O2, charge 0, SMILES O=O
EC numbers: 1.14.13.-

The same reaction in each source database:
- ModelSEED rxn22271 (RXN-11958.c): NADH + O2 + 4alpha-formyl-5alpha-cholesta-7,24-dien-3beta-ol + FERRICYTOCHROME-B5 = H2O + NAD + 4alpha-carboxy-5alpha-cholesta-7,24-dien-3beta-ol + FERROCYTOCHROME-B5
